Candidate Homo sapiens genes, from OCR of the figure and alias matching: PTPN11, FCGR3B, LCP2, GAB2, CD28, ID2, NFATC1, E2F5, TNF, RHOD, PPP3CB, FYN, CFL1, TGFB3, SLIT2, FZD2, CRK, EGF, CSF2RA, ACTN1, APC2, PDPK1

Caption: Network obtained from genes sharing different pathways. Nodes of the graph represent the 30 genes reported in Table , the graph edges link genes belonging to the same pathway. Node size reflects the number of pathways the gene is involved in: larger is the radius of the node greater is the number of pathways the gene belongs to
Paper: Improving knowledge on the activation of bone marrow fibroblasts in MGUS and MM disease through the automatic extraction of genes via a nonnegative matrix factorization approach on gene expression profiles. Angelina Boccarelli, et al. J Transl Med. 2018;16:217. PMC6076394, F7
Pathway figure: Network obtained from genes sharing different pathways
